Famotidine
Macaca fascicularis, Comparative Toxicogenomics Database, MeSH D015738

Interactions in context:
- Probenecid inhibits the reaction [SLC22A8 protein results in increased uptake of Famotidine] (PMID 16291876)
- SLC22A8 protein results in increased uptake of Famotidine (PMID 16291876)
